ZNF276 (zinc finger protein 276)
Homo sapiens, CollecTRI2

Regulator class: DNA-binding transcription factor
Content: signed links from curated resources and from text mining of abstracts (ExTRI2); counts in brackets are statements of an increase or a decrease

Activated targets (3):
- CYP1B1 (cytochrome P450 family 1 subfamily B member 1): ExTRI2 (2 up, 0 down); PMID 36085146
- MYC (MYC proto-oncogene, bHLH transcription factor): ExTRI2; PMID 36085146
- CCND1 (cyclin D1): ExTRI2; PMID 36085146

Targets with no sign in the literature, given a positive sign by the database's default rules (1):
- FANCA (FA complementation group A): ExTRI2; PMID 10936049
